Organism: Homo sapiens
Category: Metabolic

## Compounds and other labels in the diagram
Amino acids; Protein

Pathway: Tigapotide Drug Metabolism (SMP0127845)